hypothetical protein (PA3868)

Organism: Pseudomonas aeruginosa PAO1
Location: Cytoplasmic
General function: DNA integration
Specific function: nucleic acid binding